hsa-miR-362-3p
Homo sapiens, miRTarBase

Content: experimentally tested microRNA to target interactions; genes are those of the organism named

Repressed targets with strong evidence (12):
- E2F1 (E2F transcription factor 1): Western blot (site AAGGAGTCTGTGTGGTGTGTATGTGCATGCAG, GGGGCCATGTGTGCACACCCAC); PMID 23280316
- CD82 (CD82 molecule): Luciferase reporter assay, qRT-PCR, Western blot (site GCCCUCAAGGGUGUGUA, GCCCUCAAGGCAGACUA); PMID 25652145
- MAPK1 (mitogen-activated protein kinase 1): Luciferase reporter assay, Western blotting, qRT-PCR; PMID 33459949
- MAPT (microtubule associated protein tau): Microarray, qRT-PCR, Western blotting (site AGGAUUUGAAACUUGGUGUGUUUCGUGGAGC); PMID 31496800
- ERG (ETS transcription factor ERG): Luciferase reporter assay, qRT-PCR; PMID 31659098
- IL1B (interleukin 1 beta): Luciferase reporter assay, Western blotting, qRT-PCR; PMID 33459949
- PTPN1 (protein tyrosine phosphatase non-receptor type 1): Western blot (site AATCACTGCTCCCCCGTGTGTATTAGAATGC, GTCTGTAGTAGTTTGGGTGTGTATATATAGT); PMID 23280316
- ORM1 (orosomucoid 1): Luciferase reporter assay, Western blotting, qRT-PCR (site UCUCAUUGUUUAAAAGUGUGUAG); PMID 33459949
- BCAR1 (BCAR1 scaffold protein, Cas family member): GFP reporter assay, qRT-PCR, Western blot; PMID 26337669
- MAPK3 (mitogen-activated protein kinase 3): Luciferase reporter assay, Western blotting, qRT-PCR; PMID 33459949
- USF2 (upstream transcription factor 2, c-fos interacting): Western blot (site CTGCTCCCCTTTGGGGGTGTGTGTGTGTGTTTT); PMID 23280316
- CASP9 (caspase 9): Luciferase reporter assay, Western blotting, qRT-PCR; PMID 33459949

Weak evidence from HITS-CLIP, PMID 19536157 (12):
- SORBS3 (sorbin and SH3 domain containing 3)
- UBE2H (ubiquitin conjugating enzyme E2 H)
- SPCS2 (signal peptidase complex subunit 2)
- PPARGC1A (PPARG coactivator 1 alpha)
- RAPH1 (Ras association (RalGDS/AF-6) and pleckstrin homology domains 1)
- RAD54L2 (RAD54 like 2)
- RBM41 (RNA binding motif protein 41)
- TMED9 (transmembrane p24 trafficking protein 9)
- SLC25A26 (solute carrier family 25 member 26)
- NUP205 (nucleoporin 205)
- SYNRG (synergin gamma)
- GRIN2A (glutamate ionotropic receptor NMDA type subunit 2A)

Weak evidence from HITS-CLIP, PMID 21572407 (21):
- PAPPA (pappalysin 1)
- B4GALT6 (beta-1,4-galactosyltransferase 6)
- FHIP2A (FHF complex subunit HOOK interacting protein 2A)
- ADAMTS9 (ADAM metallopeptidase with thrombospondin type 1 motif 9)
- ZNF264 (zinc finger protein 264)
- MTF1 (metal regulatory transcription factor 1)
- ZBED3 (zinc finger BED-type containing 3)
- NR2C2 (nuclear receptor subfamily 2 group C member 2)
- STYX (serine/threonine/tyrosine interacting protein)
- CHAF1B (chromatin assembly factor 1 subunit B)
- CCN4 (cellular communication network factor 4)
- SRGAP2 (SLIT-ROBO Rho GTPase activating protein 2)
- C18orf32 (chromosome 18 open reading frame 32)
- SIK3 (SIK family kinase 3)
- STAM (signal transducing adaptor molecule)
- FAM47E-STBD1 (FAM47E-STBD1 readthrough)
- NBPF10 (NBPF member 10)
- WDTC1 (WD and tetratricopeptide repeats 1)
- CALHM5 (calcium homeostasis modulator family member 5)
- GREB1L (GREB1 like retinoic acid receptor coactivator)
- SNRK (SNF related kinase)

Weak evidence from HITS-CLIP, PMID 22927820 (1):
- GPR21 (G protein-coupled receptor 21)

Weak evidence from HITS-CLIP, PMID 23313552 (17):
- PEAK1 (pseudopodium enriched atypical kinase 1)
- MYLK3 (myosin light chain kinase 3)
- ATP1B3 (ATPase Na+/K+ transporting subunit beta 3)
- WRN (WRN RecQ like helicase)
- ARHGEF12 (Rho guanine nucleotide exchange factor 12)
- CRLS1 (cardiolipin synthase 1)
- RNMT (RNA guanine-7 methyltransferase)
- ALDH1A3 (aldehyde dehydrogenase 1 family member A3)
- HACD2 (3-hydroxyacyl-CoA dehydratase 2)
- MC2R (melanocortin 2 receptor)
- PAK6 (p21 (RAC1) activated kinase 6)
- ZBTB46 (zinc finger and BTB domain containing 46)
- MGAT5 (alpha-1,6-mannosylglycoprotein 6-beta-N-acetylglucosaminyltransferase)
- F2RL1 (F2R like trypsin receptor 1)
- WASL (WASP like actin nucleation promoting factor)
- COBLL1 (cordon-bleu WH2 repeat protein like 1)
- KHDC4 (KH domain containing 4, pre-mRNA splicing factor)

Weak evidence from HITS-CLIP, PMID 23824327 (284):
HIF1AN, ELK1, UNC5B, HIC2, IKBKG, CACUL1, GPR78, SCN4A, MAPK6, GPRIN3, MIOX, C10orf67, ATP1A3, C6, TANK, TNPO3, ASCC1, CFAP251, USH1G, CBY3, SOD2, CA8, MOSMO, MEF2D, MVB12B,
ZDHHC21, LYRM7, ICAM1, SCN8A, KIRREL1, CISD2, SRCAP, LINC02898, TNFRSF13C, ENTHD1, TOB2, SMAD2, FOXI2, DNAJC19, C2orf72, TCF15, GSTM5, AGO2, CSRNP3, PARD3B, TIGIT, TUBD1, ACAP2, SYT17, GPX6,
DDB1, USF3, B3GALT5, HEMGN, CD99, NF2, ATXN1, NMRK1, KRTAP4-9, DDHD1, LSM14A, ADAM9, B4GALT5, FHOD1, SLBP, ZFP1, SEMA4C, BMP10, GLCCI1, NUDT16, METTL16, PAX3, STOML1, ATXN7L3B, ATG10,
LMX1A, MDN1, PPARGC1B, ABLIM1, C1orf216, CLEC4D, PELI2, PLEKHA8, SLC36A1, LILRB1, CHRFAM7A, ATP6V1G3, ERGIC1, CDK6, TRA2B, MED13, YAE1, SMCHD1, ARNT, ZXDA, CRLF1, PLEKHA2, HS6ST3, NR2F2, SLC5A7,
CEP135, DOK6, SOX9, KCNA4, STK36, ZNF610, IL1RAPL1, KLHL3, CCDC91, TNFSF4, KYNU, CXCL12, ZNF428, CTTNBP2NL, ABCC6, GABARAPL3, KCNK5, AGO3, ITPKB, ATXN3, NACC1, MLXIP, EPG5, GRIPAP1, MACC1,
ZNF548, SLC35B4, BPNT2, DUSP18, RAP2B, PTPN3, CBX8, FZD2, FBXO45, PDK3, CSNK1D, ZDHHC17, DRC5, FASLG, LFNG, KALRN, TMPPE, NPTXR, CCDC160, PRRG3, ATP2A2, LANCL3, CACFD1, GALNT10, SLC7A11,
ZNF280B, SLCO1B3, PCNX1, AKAIN1, TSPAN14, TMEM79, PHEX, CEP162, TBCK, MED24, SPATA13, FBXL18, RABL3, SP1, GNA14, NACC2, NDUFS2, CCDC174, AKAP11, TWIST1, ZNF670, ITPKC, KIF13A, MYO1H, CLSTN3,
LPAR3, GRIK3, CHEK1, GASK1A, NUDT3, KCNJ12, SLC23A3, JAKMIP3, HLF, SMNDC1, CACNG8, HSPA4, PRSS23, IGF1R, ILRUN, GALNT17, TNFRSF21, FGFBP3, SPRING1, CHST15, BAMBI, ADCYAP1R1, SLITRK4, ASS1, BEX4,
GNAI1, PLCXD1, ADAMTS4, IFTAP, NDRG4, SLC1A4, ETS1, ADRB3, GEMIN6, PTCH1, CSMD2, JPH2, PCDH7, GCK, QSOX2, PPM1A, NAT16, MTX3, FOXP4, TAS2R30, C1orf116, LRP8, ZNF431, TIPRL, RAPGEF1,
CPSF6, PNMA8B, MARCHF5, MATN1, SLC22A4, EML4, MICA, ELOF1, BSN, NUFIP2, PAG1, RABGAP1, RIMS3, SS18, PHF8, ZKSCAN4, ARL4C, TMOD2, PLEKHG7, NCOA3, WNK3, MOB3C, SPOPL, MTPN, PRMT8,
H2AC18, FOXL1, EGR3, TLCD3A, TMEM78, DENND2C, PHKA1, GDNF, ARL6IP6, CBX2, SLC44A1, EHD3, GPC4, RNF121, TCF20, CPE, DAAM2, BNC2, RDX, WDR3, DCP2, ATP9A, NPBWR1, NOS1AP, ABCA12,
WSCD2, CBX3, TSPAN1, AAK1, MCU, GID4, SYTL4, BRD4, CRB2

Weak evidence from HITS-CLIP, PMID 24906430 (49):
- ABCF3 (ATP binding cassette subfamily F member 3)
- ANKLE1 (ankyrin repeat and LEM domain containing 1)
- ASAH2 (N-acylsphingosine amidohydrolase 2)
- ASAH2B (N-acylsphingosine amidohydrolase 2B)
- BHLHE40 (basic helix-loop-helix family member e40)
- CAVIN4 (caveolae associated protein 4)
- CD2AP (CD2 associated protein)
- CFAP418 (cilia and flagella associated protein 418)
- CLEC14A (C-type lectin domain containing 14A)
- COPS7B (COP9 signalosome subunit 7B)
- DNAL1 (dynein axonemal light chain 1)
- EHD2 (EH domain containing 2)
- EVI2A (ecotropic viral integration site 2A)
- FAM216B (family with sequence similarity 216 member B)
- FGF9 (fibroblast growth factor 9)
- FIG4 (FIG4 phosphoinositide 5-phosphatase)
- FOXK1 (forkhead box K1)
- HMGCR (3-hydroxy-3-methylglutaryl-CoA reductase)
- HYCC2 (hyccin PI4KA lipid kinase complex subunit 2)
- INKA2 (inka box actin regulator 2)
- ITGBL1 (integrin subunit beta like 1)
- KCNB1 (potassium voltage-gated channel subfamily B member 1)
- KIF5C (kinesin family member 5C)
- LNPEP (leucyl and cystinyl aminopeptidase)
- MCTS1 (MCTS1 re-initiation and release factor)
- MED28 (mediator complex subunit 28)
- MOBP (myelin associated oligodendrocyte basic protein)
- MRRF (mitochondrial ribosome recycling factor)
- MUC15 (mucin 15, cell surface associated)
- NECAB1 (N-terminal EF-hand calcium binding protein 1)
- NFAT5 (nuclear factor of activated T cells 5)
- NOTCH2NLA (notch 2 N-terminal like A)
- NSUN3 (NOP2/Sun RNA methyltransferase 3)
- PPIC (peptidylprolyl isomerase C)
- PRKX (protein kinase cAMP-dependent X-linked catalytic subunit)
- REEP3 (receptor accessory protein 3)
- SERBP1 (SERPINE1 mRNA binding protein 1)
- SGIP1 (SH3GL interacting endocytic adaptor 1)
- SMIM15 (small integral membrane protein 15)
- SYT2 (synaptotagmin 2)
- TBX4 (T-box transcription factor 4)
- TMEM178B (transmembrane protein 178B)
- UGT8 (UDP glycosyltransferase 8)
- VAPB (VAMP associated protein B and C)
- WDR37 (WD repeat domain 37)
- WNT7A (Wnt family member 7A)
- WNT9A (Wnt family member 9A)
- ZBTB42 (zinc finger and BTB domain containing 42)
- ZMAT4 (zinc finger matrin-type 4)

Weak evidence from HITS-CLIP, PMID 27418678 (4):
- SFN (stratifin)
- ETFDH (electron transfer flavoprotein dehydrogenase)
- FOXL2NB (FOXL2 neighbor)
- EAF1 (ELL associated factor 1)

Weak evidence from PAR-CLIP, HITS-CLIP, PMID 21572407 (21):
ASH1L, BLOC1S4, UGT2B4, ARF3, VAC14, KIAA0232, RHCG, TIMM10, TAOK1, CYLD, MYADM, ZNF551, VEGFA, LILRB2, SLC12A2, NUP37, SV2B, ZNF562, CLEC12A, NDUFS1, PALS2

Weak evidence from PAR-CLIP, PMID 20371350 (6):
KCNC4, PEDS1, PEDS1-UBE2V1, PTP4A2, RAB1A, UBE2V1

Weak evidence from PAR-CLIP, PMID 21572407 (28):
- ABHD18 (abhydrolase domain containing 18)
- AMMECR1 (AMMECR nuclear protein 1)
- CD19 (CD19 molecule)
- DMXL1 (Dmx like 1)
- DNTTIP2 (deoxynucleotidyltransferase terminal interacting protein 2)
- DONSON (DNA replication fork stabilization factor DONSON)
- FASTKD4 (FASTK mitochondrial RNA regulator 4)
- FKBP14 (FKBP prolyl isomerase 14)
- IRS1 (insulin receptor substrate 1)
- KCNJ3 (potassium inwardly rectifying channel subfamily J member 3)
- KLHL42 (kelch like family member 42)
- LAMTOR3 (late endosomal/lysosomal adaptor, MAPK and MTOR activator 3)
- MESD (mesoderm development LRP chaperone)
- NLRP8 (NLR family pyrin domain containing 8)
- OCLN (occludin)
- OPN5 (opsin 5)
- PLEKHA3 (pleckstrin homology domain containing A3)
- POT1 (protection of telomeres 1)
- RASSF6 (Ras association domain family member 6)
- REXO2 (RNA exonuclease 2)
- SLC6A6 (solute carrier family 6 member 6)
- SOCS7 (suppressor of cytokine signaling 7)
- STRBP (spermatid perinuclear RNA binding protein)
- TFCP2 (transcription factor CP2)
- TNRC6B (trinucleotide repeat containing adaptor 6B)
- TRAF5 (TNF receptor associated factor 5)
- UBTF (upstream binding transcription factor)
- ZC3H12C (zinc finger CCCH-type containing 12C)

Weak evidence from PAR-CLIP, PMID 22012620 (13):
- ARHGAP27 (Rho GTPase activating protein 27)
- CCDC169 (coiled-coil domain containing 169)
- CCN2 (cellular communication network factor 2)
- DYRK2 (dual specificity tyrosine phosphorylation regulated kinase 2)
- ESYT2 (extended synaptotagmin 2)
- HAT1 (histone acetyltransferase 1)
- IGBP1 (immunoglobulin binding protein 1)
- IL5RA (interleukin 5 receptor subunit alpha)
- LRRC38 (leucine rich repeat containing 38)
- SIGLEC10 (sialic acid binding Ig like lectin 10)
- TATDN2 (TatD DNase domain containing 2)
- VANGL1 (VANGL planar cell polarity protein 1)
- WAPL (WAPL cohesin release factor)

Weak evidence from PAR-CLIP, PMID 22100165 (2):
VAPA ZNF496

Weak evidence from PAR-CLIP, PMID 23446348 (55):
- AFF1 (ALF transcription elongation factor 1)
- AGPS (alkylglycerone phosphate synthase)
- AJAP1 (adherens junctions associated protein 1)
- ANKRD44 (ankyrin repeat domain 44)
- BACH1 (BTB domain and CNC homolog 1)
- BRI3BP (BRI3 binding protein)
- BRMS1L (BRMS1 like transcriptional repressor)
- CASD1 (CAS1 domain sialic acid O acetyltransferase 1)
- CCT4 (chaperonin containing TCP1 subunit 4)
- CD180 (CD180 molecule)
- CFL2 (cofilin 2)
- CLIC4 (CLIC family member 4)
- CRK (CRK proto-oncogene, adaptor protein)
- DBT (dihydrolipoamide branched chain transacylase E2)
- EIF5 (eukaryotic translation initiation factor 5)
- FBXO9 (F-box protein 9)
- HHIP (hedgehog interacting protein)
- HMGB2 (high mobility group box 2)
- IL6ST (interleukin 6 cytokine family signal transducer)
- INTU (inturned planar cell polarity protein)
- KCNK1 (potassium two pore domain channel subfamily K member 1)
- KCTD11 (potassium channel tetramerization domain containing 11)
- KLHL23 (kelch like family member 23)
- KPNA4 (karyopherin subunit alpha 4)
- LONRF3 (LON peptidase N-terminal domain and ring finger 3)
- LRRC63 (leucine rich repeat containing 63)
- MON1B (MON1 vesicular trafficking associated B)
- NEXMIF (neurite extension and migration factor)
- PDCD10 (programmed cell death 10)
- PELP1 (proline, glutamate and leucine rich protein 1)
- PHAX (phosphorylated adaptor for RNA export)
- PIAS1 (protein inhibitor of activated STAT 1)
- PIK3CG (phosphatidylinositol-4,5-bisphosphate 3-kinase catalytic subunit gamma)
- PIK3R1 (phosphoinositide-3-kinase regulatory subunit 1)
- PLAG1 (PLAG1 zinc finger)
- PLRG1 (pleiotropic regulator 1)
- RHOQ (ras homolog family member Q)
- SCIN (scinderin)
- SLC35E3 (solute carrier family 35 member E3)
- SMG1 (SMG1 nonsense mediated mRNA decay associated PI3K related kinase)
- SRSF4 (serine and arginine rich splicing factor 4)
- STARD8 (StAR related lipid transfer domain containing 8)
- TBPL1 (TATA-box binding protein like 1)
- TECRL (trans-2,3-enoyl-CoA reductase like)
- TSPAN2 (tetraspanin 2)
- UCHL3 (ubiquitin C-terminal hydrolase L3)
- USP51 (ubiquitin specific peptidase 51)
- VENTX (VENT homeobox)
- WDR17 (WD repeat domain 17)
- WDR72 (WD repeat domain 72)
- ZBTB20 (zinc finger and BTB domain containing 20)
- ZC3H6 (zinc finger CCCH-type containing 6)
- ZDHHC5 (zDHHC palmitoyltransferase 5)
- ZMYM2 (zinc finger MYM-type containing 2)
- ZNF780A (zinc finger protein 780A)

Weak evidence from PAR-CLIP, PMID 23592263 (8):
NR3C1, UBN2, TMBIM6, PNRC1, SERINC1, REST, FAM177A1, GIGYF1

Weak evidence from PAR-CLIP, PMID 23708386 (1):
- CLTB (clathrin light chain B)

Weak evidence from PAR-CLIP, PMID 24398324 (1):
- PPTC7 (protein phosphatase targeting COQ7)

Weak evidence from PAR-CLIP, PMID 26701625 (5):
G3BP1, MARK2, SBF1, SF1, TXNRD3

Weak evidence from PAR-CLIP, PMID 27292025 (3):
TRMT112 MIEF2 EMC10
